Pathway figure: Interactive signaling pathway of EGFR-PI3K-mTOR
Paper: Targeting phosphoinositide 3-kinase (PI3K) in head and neck squamous cell carcinoma (HNSCC). Kyungsuk Jung, et al. Cancers Head Neck. 2018;3:3. PMC6460806, Fig. 2
Automatic matches of the figure's words to Homo sapiens gene names (unchecked): EGFR, PTEN, PDK1, RHO, RHEB, RALA, RALB

Caption: Interactive signaling pathway of EGFR-PI3K-mTOR. PI3K binds to cytoplasmic tail of receptor tyrosine kinase via SH domains within p85 regulatory subunit. Activation signal can also be transferred through Ras-binding domain in p110 catalytic subunit which tethers PI3K molecule to Ras protein in growth receptors. p110 activation by Ras binding is inhibited by p85 subunit which can be released by co-stimulation of SH domain by tyrosine kinase []
